Curated chemical-gene interactions, Comparative Toxicogenomics Database
Organism: Homo sapiens

Effects on cell and tissue processes:
- the compound inhibits the reaction [avocadyne results in decreased cellular metabolic process], in Blood, Cell Line, Tumor (PMID 34397122)
- the compound results in decreased cellular metabolic process, in Blood, Cell Line, Tumor (PMID 34397122)
- avocadyne inhibits the reaction [the compound results in decreased cellular metabolic process], in Blood, Cell Line, Tumor (PMID 34397122)

Compound: avocadene (MeSH C000709253)
